# BIBO3304
Type: synthetic organic

Targets:
1. Y1 receptor [Npy1r] (antagonist; pIC50 9.7; rat; PMID 10694200)
2. Y1 receptor [NPY1R] (antagonist, selective; pIC50 9.5; human; PMID 9806339)